AdeV, Non-heme halogenase (MITE MITE0000563; uniprot A0A1U8X168, genpept AKQ99303.1)

Organism: Actinomadura sp. ATCC 39365
Cluster: 2'-chloropentostatin, 2'-amino-2'-deoxyadenosine (MIBiG BGC0001484)
Cofactors: a-Ketoglutaric acid, Fe
C2 chlorination of nucleotide substrates in the adechlorin biosynthetic pathway.

Reaction 1: halogenation. Chloration at the C2 position of purine 5'-monophosphate substrates by AdeV.
  Nc1ncnc2c1ncn2C1CC(O)C(COP(=O)([O-])O)O1 => Nc1ncnc2c1ncn2C1OC(COP(=O)([O-])O)C(O)C1Cl (Chlorination of the preferred substrate 2’-dAMP to produce 2’-Cl-2’-dAMP.) [intermediate]
  Nc1ncnc2c1ncn2C1CCC(COP(=O)([O-])O)O1 => Nc1ncnc2c1ncn2C1OC(COP(=O)([O-])O)CC1Cl (Chlorination of 2’,3’-ddAMP to produce 2’-Cl-2’,3’-ddAMP.)
  O=P([O-])(O)OCC1OC(n2cnc3c(O)ncnc32)CC1O => O=P([O-])(O)OCC1OC(n2cnc3c(O)ncnc32)C(Cl)C1O (Chlorination of 2’-dIMP to produce 2’-Cl-2’-dIMP.)
  reaction SMARTS: [#7:1]1(-[#6:6]2-[#6:11]-[#6:12]-[#6:13](-[#6:15]-[#8:16]-[#15:17](=[#8:20])(-[#8:19])-[#8;-:18])-[#8:14]-2):[#6:2]:[#7:3]:[#6:4]2:[#6:10]:[#7:9]:[#6:8]:[#7:7]:[#6:5]:1:2>>[#7:1]1(-[#6:6]2-[#6:11](-[Cl])-[#6:12]-[#6:13](-[#6:15]-[#8:16]-[#15:17](=[#8:20])(-[#8:19])-[#8;-:18])-[#8:14]-2):[#6:2]:[#7:3]:[#6:4]2:[#6:10]:[#7:9]:[#6:8]:[#7:7]:[#6:5]:1:2
  evidence: Heterologous expression, In vitro assay, Knock-out studies, Site-directed mutagenesis; doi:10.1002/anie.201914994

References: doi:10.1002/anie.201914994, doi:10.1128/aem.02497-21